L-HDAg-associated pathogenic mechanisms
Hepatitis D Virus Pathogenesis: A Sense of Complications. Yann Haennel, et al. Viruses. 2026 Mar;18(3). PMC13030780, F2

L-HDAg-associated pathogenic mechanisms. (A) L-HDAg increases serum response factor (SRF) expression that leads to improved recognition of serum response element (SRE) and therefore, transcription of c-fos proto-oncogene. (B) Upregulation of IKK-α by L-HDAg leads to nuclear factor-κB light polypeptide gene enhancer in B-cells inhibitor alpha (IκBα) phosphorylation and nuclear factor-κB (NF-κB) pathway activation. (C) Binding of L-HDAg to sterile alpha motif domain containing 3 (SMAD3) to activate the transcription of TWIST protein, promoting epithelial–mesenchymal transition (EMT) and consequently fibrosis. (D) Upregulation of casein kinase 2 alpha 1 (CSNK2A1), the catalytic subunit of casein kinase 2 (CK2). This activation participates in the dysregulation of major signaling pathways. (E) L-HDAg induces NADPH oxidase 4 expression, leading to increased reactive oxygen species (ROS) production. Figure created in BioRender. Lupberger, J. (2026) https://BioRender.com/ixoylxf (accessed on 1 January 2026)

Possible Homo sapiens genes, matched automatically to the figure's text: SRF, SMAD3, CSNK2A1
